Pleurotolysin Superfamily (Transporter Classification Database)
============================================================

The Pleurotolysin Superfamily consists of two closely related overlapping families, 1.C.97 and 1.C.119. Several well characterized pore-forming toxins are included in these two families.
1.C.97 - The Pleurotolysin Pore-forming (Pleurotolysin) Family
1.C.119 - The Aegerolysin (Aegerolysin) Family